MNXR134800: reaction in the MetaNetX namespace

Reaction: TRIBOA (MNXM1107756) = DIMBOA (MNXM1108153)
Not balanced or not checked.
Compounds:
- TRIBOA (MNXM1107756; chebi:63746), C8H7NO5, charge 0, SMILES O=C1C(O)OC2=C(C=CC(O)=C2)N1O
- DIMBOA (MNXM1108153; chebi:18048), C9H9NO5, charge 0, SMILES COC1=CC2=C(C=C1)N(O)C(=O)C(O)O2

The same reaction in each source database:
- ModelSEED rxn05134: TRIBOA = DIMBOA
